# 1,3-beta-galactosyl-N-acetylhexosamine phosphorylase
EC 2.4.1.211
Class: Transferases > Glycosyltransferases > Hexosyltransferases
Systematic name: beta-D-galactopyranosyl-(1->3)-N-acetyl-D-hexosamine:phosphate galactosyltransferase
Also called: lacto-N-biose phosphorylase; LNBP; galacto-N-biose phosphorylase

[Reaction]
  beta-D-galactopyranosyl-(1->3)-N-acetyl-D-glucosamine + phosphate = alpha-D-galactopyranose 1-phosphate + N-acetyl-D-glucosamine

[Reactions in KEGG]
  Lacto-N-biose + Orthophosphate <=> alpha-D-Galactose 1-phosphate + N-Acetyl-D-glucosamine (R06057)
  Lacto-N-biose + Orthophosphate <=> alpha-D-Galactose 1-phosphate + N-Acetyl-D-glucosamine (R05326)

[Substrates]
  beta-D-galactopyranosyl-(1->3)-N-acetyl-D-glucosamine; phosphate

[Products]
  alpha-D-galactopyranose 1-phosphate; N-acetyl-D-glucosamine

[Comment]
  Reaction also occurs with beta-D-galactopyranosyl-(1->3)-N-acetyl-D-galactosamine as the substrate, giving N-acetyl-D-galactosamine as the product.

[Orthologs]
  1,3-beta-galactosyl-N-acetylhexosamine phosphorylase (K15533)

[History]
  EC 2.4.1.211 created 2001

[References]
  Derensy-Dron D et al. Beta-1,3-galactosyl-N-acetylhexosamine phosphorylase from Bifidobacterium bifidum DSM 20082: characterization, partial purification and relation to mucin degradation. Biotechnol Appl Biochem 29 ( Pt 1):3-10 (1999) PMID:9889079
